MNXR160703: Photon split

Reaction: Photons (MNXM1093995) = hnu (MNXM517)
Not balanced or not checked.
Compounds:
- Photons (MNXM1093995; biggM:photon_e1)
- hnu (MNXM517; chebi:30212)

The same reaction in each source database:
- BiGG PHOTON_E1 (Photon split): Photons = Light
